Left side:
- (2Z,6Z)-farnesyl diphosphate [2-cis,6-cis-farnesyl diphosphate(3−)]: CHEBI:60374; formula C15H25O7P2, charge -3; SMILES CC(C)=CCC/C(C)=C\CC/C(C)=C\COP(=O)([O-])OP(=O)([O-])[O-]
Right side:
- germacrene C: CHEBI:61478; formula C15H24, charge 0; SMILES C/C1=C\C=C(\C(C)C)CC/C(C)=C/CC1
- diphosphate [diphosphate(3−)]: CHEBI:33019; formula HO7P2, charge -3; SMILES O=P([O-])([O-])OP(=O)([O-])O
Reaction SMILES (left to right): CC(C)=CCC/C(C)=C\CC/C(C)=C\COP(=O)([O-])OP(=O)([O-])[O-]>>C/C1=C\C=C(\C(C)C)CC/C(C)=C/CC1.O=P([O-])([O-])OP(=O)([O-])O
Status: approved, chemically balanced.

Enzymes curated in Swiss-Prot (1 proteins, 1 organisms):
- Solanum lycopersicum (Tomato) (Lycopersicon esculentum): TPS9, Sesquiterpene synthase 9 (O64961; physiological direction left-to-right; experimental; PMID:21818683)

Literature: PMID:21818683

These participants make up RHEA:68772: (2Z,6Z)-farnesyl diphosphate = germacrene C + diphosphate
